Menaquinone biosynthesis in Pseudomonas putida (strain W619)

Class: Quinol/quinone metabolism

Sub-pathway: menaquinol from 1,4-dihydroxy-2-naphthoate
Step 2 of 2: Ubiquinone/menaquinone biosynthesis C-methyltransferase UbiE, gene ubiE (PputW619_0454), UniProt B1J2S8, EC 2.1.1.163, 2.1.1.201
  a 2-demethylmenaquinol + S-adenosyl-L-methionine = a menaquinol + S-adenosyl-L-homocysteine + H(+) [RHEA:42640]
  a 2-methoxy-6-(all-trans-polyprenyl)benzene-1,4-diol + S-adenosyl-L-methionine = a 5-methoxy-2-methyl-3-(all-trans-polyprenyl)benzene-1,4-diol + S-adenosyl-L-homocysteine + H(+) [RHEA:28286]
  Evidence for the pathway: by sequence model
